Norswertianin
KEGG compound C10088
Also called: 1,2,6,8-Tetrahydroxyxanthone

[Properties]
Formula: C13H8O6
Exact mass: 260.0321
Mol weight: 260.20

[Classification]
Lipids > PK  Polyketides > PK13 Aromatic polyketides > PK1306 Dibenzofurans, griseofulvins, dibenzopyrans and xanthones
Phytochemical compounds > Polyketides > Pyrones > Xanthenes

[Cross-references]
CAS: 22172-15-2
PubChem: 12274
ChEBI: 7637
KNApSAcK: C00002970
J-GLOBAL: J16.785A
